# The Clathrin (Clathrin) Family (TC 8.A.137)

Transporter Classification Database family. Class 8: Accessory Factors Involved in Transport; subclass 8.A: Auxiliary transport proteins. 11 transport systems.

8.A.137.1.1  Clathrin heavy chain 1 of 1675 aas, CLTC CLH17, CLTCL2 + clathrin light chain A of 248 aas, CCLTA. Clathrin is the major protein of the polyhedral coat of coated pits and vesicles. It acts as a component of the TACC3/ch-TOG/clathrin complex, proposed to contribute to stabilization of kinetochore fibers of the mitotic spindle by acting as an inter-microtubule bridge (Royle et al. 2005, Booth et al. 2011). The clathrin interactor 1 protein, CLTCL1, binds to membranes enriched in phosphatidylinositol 4,5-bisphosphate (PtdIns(4,5)P2) and may have a role in transport via clathrin-coated vesicles from the trans-Golgi network to endosomes It also stimulates clathrin assembly (Kalthoff et al. 2002; Mills et al. 2003).
  Example: Clathrin HC1/LCA with CLTCL1 of Homo sapiens
  Proteins: CLTC (Q00610) - Clathrin heavy chain 1 - Homo sapiens (Human); CLTA (P09496) - Clathrin light chain A - Homo sapiens (Human) - Cytoplasmic vesicle membrane / Peripheral membrane protein / Cytoplasmic side; CLINT1 (Q14677) - Clathrin interactor 1 - Homo sapiens (Human)
  Structures: 6E5N, 2XZG, 4G55, 6E4L, 6QNN, 6QNP, 1XGW, 2QY7, 2V8S

8.A.137.1.2  Clathrin heavy chain 2 of 1625 aas, CLTCL1 CLH22, CLTCL, CLTD plus the sclathrin light chain B, CLCB. It impacts on Wnt/beta-catenin signaling by controlling exocytosis of transmembrane proteins including cadherins and Wnt co-receptors that together control the membrane-bound and soluble pools of beta-catenin (Munthe et al. 2020).
  Example: Clathrin HC2 of Homo sapiens
  Proteins: CLTCL1 (P53675) - Clathrin heavy chain 2 - Homo sapiens (Human) - Cytoplasmic vesicle membrane / Peripheral membrane protein / Cytoplasmic side; CLTB (P09497) - Clathrin light chain B - Homo sapiens (Human)

8.A.137.1.3  Uncharacterized protein of 630 aas.
  Example: UP of Capitella teleta
  Protein: ELU04182.1 - hypothetical protein CAPTEDRAFT_225981 - Capitella teleta - 1 TMS

8.A.137.1.4  Clathrin heavy chain linker domain-containing protein 1 of 585 aa
  Example: Clathrin HC1 of Sphaeramia orbicularis
  Protein: XP_030011517.1 - clathrin heavy chain linker domain-containing protein 1 - Sphaeramia orbicularis - 1 TMS

8.A.137.1.5  Clathrin heavy chain of 2180 aa
  Example: Clathrin HC of Nannochloropsis gaditana
  Protein: EWM28710.1 - clathrin heavy chain - Nannochloropsis gaditana - 1 TMS

8.A.137.1.6  Uncharacterized protein of 995 aas
  Example: UP of Candida auris
  Protein: XP_028892355.1 - uncharacterized protein CJI97_001725 [[Candida] auris] - [Candida] auris

8.A.137.1.11  
  Substrates: molecule

8.A.137.1.12  
  Substrates: molecule

8.A.137.1.13  
  Substrates: molecule

8.A.137.1.14  
  Substrates: molecule

8.A.137.5.2  
  Substrates: molecule